MNXR202568: reaction in the MetaNetX namespace

Reaction: an N-acylsphing-4-enine [side 1] = an N-acylsphing-4-enine [side 2]
Mass and charge balanced. Transport between compartments.
Compounds:
- an N-acylsphing-4-enine (MNXM1364138; chebi:52639), C19H36NO3*, charge 0, SMILES [*]C(=O)N[C@@H](CO)[C@H](O)/C=C/CCCCCCCCCCCCC

The same reaction in each source database:
- Rhea 76987: an N-acylsphing-4-enine(in) = an N-acylsphing-4-enine(out)
